MNXR185922: ethidium:proton antiport

Reaction: PMF [side 1] + ethidium [side 2] = PMF [side 2] + ethidium [side 1]
Mass and charge balanced. Transport between compartments.

The same reaction in each source database:
- MetaCyc TRANS-RXN-338 (ethidium:proton antiport): ethidium [inside] + H+ [outside] <=> ethidium [outside] + H+ [inside]
- ModelSEED rxn44759 (ethidium:proton antiport): H+ [outside] + ethidium [inside] = H+ [inside] + ethidium [outside]
